MNXR118947: reaction in the MetaNetX namespace

Reaction: L-arabinose (MNXM1369602) = L-arabinofuranose (MNXM730692)
Mass and charge balanced.
Compounds:
- L-arabinose (MNXM1369602; chebi:17535), C5H10O5, charge 0, SMILES OC1OC[C@H](O)[C@H](O)[C@H]1O
- L-arabinofuranose (MNXM730692; chebi:6178), C5H10O5, charge 0, SMILES OC[C@@H]1OC(O)[C@H](O)[C@H]1O

The same reaction in each source database:
- MetaCyc RXN-14809: L-arabinofuranose <=> L-arabinopyranose
- ModelSEED rxn45051: L-Arabinofuranose = L-Arabinose
